Organism: Homo sapiens
Category: Metabolite Pathway / Metabolic

Summary
Phosphatidylcholines (PC) are a class of phospholipids that incorporate a phosphocholine headgroup into a diacylglycerol backbone. They are the most abundant phospholipid in eukaryotic cell membranes and has both structural and signalling roles. In eukaryotes, there exist two phosphatidylcholine biosynthesis pathways: the Kennedy pathway and the methylation pathway. The Kennedy pathway begins with the direct phosphorylation of free choline into phosphocholine followed by conversion into CDP-choline and subsequently phosphatidylcholine. It is the major synthesis route in animals. The methylation pathway involves the 3 successive methylations of phosphatidylethanolamine to form phosphatidylcholine. The first reaction of the Kennedy pathway involves the cytosol-localized enzyme choline/ethanolamine kinase catalyzing the conversion of choline into phosphocholine. Second, choline-phosphate cytidylyltransferase, localized to the endoplasmic reticulum membrane, catalyzes the conversion of phosphocholine to CDP-choline. Last, choline/ethanolaminephosphotransferase catalyzes phosphatidylcholine biosynthesis from CDP-choline. It requires either magnesium or manganese ions as cofactors. A parallel Kennedy pathway forms phosphatidylethanolamine from ethanolamine - the only difference being a different enzyme, ethanolamine-phosphate cytidylyltransferase, catalyzing the second step. Phosphatidylethanolamine is also synthesized from phosphatidylserine in the mitochondrial membrane by phosphatidylserine decarboxylase. Phosphatidylethanolamine funnels into the methylation pathway in which phosphatidylethanolamine N-methyltransferase (PEMT) then catalyzes three sequential N-methylation steps to convert phosphatidylethanolamine to phosphatidylcholine. PEMT uses S-adenosyl-L-methionine as a methyl donor.

Reactions
1. PS(11M5/11D5) => PE(11M5/11D5) + Carbon dioxide; catalysed by Phosphatidylserine decarboxylase proenzyme (PISD)
2. PE(11M5/11D5) + S-Adenosylmethionine => PE-NMe(11M5/11D5) + S-Adenosylhomocysteine; catalysed by Phosphatidylethanolamine N-methyltransferase (PEMT)
3. PE-NMe(11M5/11D5) + S-Adenosylmethionine => S-Adenosylhomocysteine + PE-NMe2(11M5/11D5); catalysed by Phosphatidylethanolamine N-methyltransferase (PEMT); EC 2.1.1.71
4. PE-NMe2(11M5/11D5) + S-Adenosylmethionine => S-Adenosylhomocysteine + PC(11M5/11D5); catalysed by Phosphatidylethanolamine N-methyltransferase (PEMT); EC 2.1.1.71
5. Ethanolamine + Adenosine triphosphate => Adenosine diphosphate + Hydrogen Ion + O-Phosphoethanolamine; catalysed by Choline kinase alpha (CHKA); EC 2.7.1.82
6. Cytidine triphosphate + O-Phosphoethanolamine => CDP-Ethanolamine + Pyrophosphate; catalysed by Ethanolamine-phosphate cytidylyltransferase (PCYT2); EC 2.7.7.14
7. CDP-Ethanolamine + DG(11M5/11D5/0:0) => Cytidine monophosphate + PE(11M5/11D5); catalysed by Choline/ethanolaminephosphotransferase 1 (CEPT1)
8. Choline + Adenosine triphosphate => Adenosine diphosphate + Phosphorylcholine; catalysed by Choline kinase alpha (CHKA)
9. Cytidine triphosphate + Phosphorylcholine => CDP-Choline + Pyrophosphate; catalysed by Choline-phosphate cytidylyltransferase A (PCYT1A); EC 2.7.7.15
10. DG(11M5/11D5/0:0) + CDP-Choline => Cytidine monophosphate + Hydrogen Ion + PC(11M5/11D5); catalysed by Choline/ethanolaminephosphotransferase 1 (CEPT1)

Proteins
Phosphatidylethanolamine N-methyltransferase (PEMT, Q9UBM1); Phosphatidylserine decarboxylase proenzyme (PISD, Q9UG56); Ethanolamine-phosphate cytidylyltransferase (PCYT2, Q99447); Choline/ethanolaminephosphotransferase 1 (CEPT1, Q9Y6K0); Choline kinase alpha (CHKA, P35790); Choline-phosphate cytidylyltransferase A (PCYT1A, P49585)

Metabolites
Adenosine diphosphate; Adenosine triphosphate; CDP-Choline; CDP-Ethanolamine; Carbon dioxide; Choline; Cytidine monophosphate; Cytidine triphosphate; DG(11M5/11D5/0:0); Ethanolamine; Hydrogen Ion; O-Phosphoethanolamine; PC(11M5/11D5); PE(11M5/11D5); PE-NMe(11M5/11D5); PE-NMe2(11M5/11D5); PS(11M5/11D5); Phosphorylcholine; Pyrophosphate; S-Adenosylhomocysteine; S-Adenosylmethionine

References
PMID 19915674, PMID 22791820, PMID 10893425, PMID 24387990, PMID 24387991, PMID 7918629, PMID 9083101, PMID 14702039

Pathway: Phosphatidylcholine Biosynthesis PC(11M5/11D5) (SMP0030296, PW031178)